TRNA-queuosine biosynthesis in Mesorhizobium japonicum (strain LMG 29417 / CECT 9101 / MAFF 303099) (Mesorhizobium loti (strain MAFF 303099))

Class: tRNA modification

Member: S-adenosylmethionine:tRNA ribosyltransferase-isomerase, gene queA (mll0724), UniProt Q98M55, EC 2.4.99.17
  7-aminomethyl-7-carbaguanosine(34) in tRNA + S-adenosyl-L-methionine = epoxyqueuosine(34) in tRNA + adenine + L-methionine + 2 H(+) [RHEA:32155]
  Location: Cytoplasm
  Function: Transfers and isomerizes the ribose moiety from AdoMet to the 7-aminomethyl group of 7-deazaguanine (preQ1-tRNA) to give epoxyqueuosine (oQ-tRNA).
  Evidence for the pathway: by sequence model
Member: NADPH-dependent 7-cyano-7-deazaguanine reductase, gene queF (mll8291), UniProt Q983K4, EC 1.7.1.13
  7-aminomethyl-7-carbaguanine + 2 NADP(+) = 7-cyano-7-carbaguanine + 2 NADPH + 3 H(+) [RHEA:13409]
  Location: Cytoplasm
  Evidence for the pathway: by sequence model
Member: Queuine tRNA-ribosyltransferase, gene tgt (mll0721), UniProt Q98M57, EC 2.4.2.29
  7-aminomethyl-7-carbaguanine + guanosine(34) in tRNA = 7-aminomethyl-7-carbaguanosine(34) in tRNA + guanine [RHEA:24104]
  Function: Catalyzes the base-exchange of a guanine (G) residue with the queuine precursor 7-aminomethyl-7-deazaguanine (PreQ1) at position 34 (anticodon wobble position) in tRNAs with GU(N) anticodons (tRNA-Asp, -Asn, -His and -Tyr). Catalysis occurs through a double-displacement mechanism. The nucleophile active site attacks the C1' of nucleotide 34 to detach the guanine base from the RNA, forming a covalent enzyme-RNA intermediate. The proton acceptor active site deprotonates the incoming PreQ1, allowing a nucleophilic attack on the C1' of the ribose to form the product. After dissociation, two additional enzymatic reactions on the tRNA convert PreQ1 to queuine (Q), resulting in the hypermodified nucleoside queuosine (7-(((4,5-cis-dihydroxy-2-cyclopenten-1-yl)amino)methyl)-7-deazaguanosine).
  Evidence for the pathway: by sequence model
